MNXR132964: medium-chain acyl-CoA dehydrogenase

Reaction: Reduced acceptor + trans,cis-2,4-Decadienoyl-CoA = cis-dec-4-enoyl-CoA + Acceptor
Not balanced or not checked.
Compounds:
- Reduced acceptor (MNXM1102420; sabiorkM:3063)
- trans,cis-2,4-Decadienoyl-CoA (MNXM1104903; sabiorkM:20884), C31H50N7O17P3S, charge 0, SMILES CCCCC/C=C/C=C/C(=O)SCCN=C(O)CCN=C(O)C(O)C(C)(C)COP(=O)(O)OP(=O)(O)OC[C@H]1O[C@@H](N2C=NC3=C(N)N=CN=C32)[C@H](O)[C@@H]1OP(=O)(O)O
- cis-dec-4-enoyl-CoA (MNXM1105051; chebi:29140), C31H52N7O17P3S, charge 0, SMILES CCCCC/C=C\CCC(=O)SCCNC(=O)CCNC(=O)[C@H](O)C(C)(C)COP(=O)(O)OP(=O)(O)OC[C@H]1O[C@@H](N2C=NC3=C2N=CN=C3N)[C@H](O)[C@@H]1OP(=O)(O)O
- Acceptor (MNXM8975; keggC:C00028)
EC numbers: 1.3.8.7 (medium-chain acyl-CoA dehydrogenase); 1.3.8.8 (long-chain-acyl-CoA dehydrogenase)

The same reaction in each source database:
- SABIO-RK 6811: Acceptor + cis-Dec-4-enoyl-CoA = Reduced acceptor + trans,cis-2,4-Decadienoyl-CoA
